# Fes (FES proto-oncogene, tyrosine kinase)

Organism: Homo sapiens
Source: Phospho.ELM

Substrates and sites (2):
- BCR (BCR activator of RhoGEF and GTPase): Y177 QPGADAEKPFYVNVEFHHERG; Y246 SESSCGVDGDYEDAELNPRFL; Y276 GSRPPWPPLEYQPYQSIYVGG; Y279 PPWPPLEYQPYQSIYVGGMME; Y283 PLEYQPYQSIYVGGMMEGEGK; PMID 8955135, 10405761
- FES (FES proto-oncogene, tyrosine kinase): Y713 GMSREEADGVYAASGGLRQVP; Y811 PGQRPSFSTIYQELQSIRKRH; PMID 8663427, 7687763
